Organism: Homo sapiens

Regulation collected from pathway and interaction resources:
- Signalling regulators without a cited paper, each activates [this complex]: RAD54B+RAD54L [KEGG-MEDICUS]

Intercellular roles and location: intracellular

Target: PCNA+RFC1+RFC2+RFC3+RFC4+RFC5
Identifier: complex of P12004_P35249_P35250_P35251_P40937_P40938